Toll-like receptor signaling pathway (through ECSIT, MEKK1, MKKs, p38 cascade) ( Toll-like receptor signaling pathway (through ECSIT, MEKK1, MKKs, p38 cascade) )

Organism: Homo sapiens
Source: INOH (Pathway Commons 12) MI0019208

References, PMID: 12217523, 12893815, 14665666, 12620219

Child pathways:
- p38 cascade ( Toll-like receptor signaling pathway (through ECSIT, MEKK1, MKKs, p38 cascade) )

Steps in order:

Step 1: Binding
Inputs: TLR4:CD14:MD-2 complex [plasma membrane] + LPS:LBP [extracellular]
Outputs: LPS:TLR4:CD14:MD-2 complex [plasma membrane]
Where:
  TLR4:CD14:MD-2 complex = complex of MD-2, TLR4, CD14
  MD-2: any of LY96
  TLR4: any of TLR4
  CD14: any of CD14
  LPS:LBP = complex of LPS, LBP
  LPS = lipopolysaccharide
  LBP: any of LBP
  LPS:TLR4:CD14:MD-2 complex = complex of LPS:LBP, TLR4:CD14:MD-2 complex
References, PMID: 14609719, 12360211
Next: step 2, step 4

Step 2: Binding
Inputs: TLR4 [integral component of plasma membrane] + MyD88 [cytosol]
Outputs: TLR4:MyD88 [plasma membrane]
Where:
  MyD88: any of MYD88
  TLR4:MyD88 = complex of MyD88 dimer, TLR4
  MyD88 dimer = complex of MyD88, MyD88
References, PMID: 12217523, 12893815, 12360211, 12620219
Next: step 3

Step 3: Binding
Inputs: TLR4:MyD88 [plasma membrane] + IRAK-4 [cytosol]
Outputs: TLR4:MyD88:IRAK-4 [plasma membrane]
Where:
  IRAK-4: any of IRAK4
  TLR4:MyD88:IRAK-4 = complex of IRAK-4, MyD88 dimer, TLR4
References, PMID: 12217523, 12893815, 12620219
Next: step 5

Step 4: Binding
Inputs: Tollip:IRAK-1 [cytosol] + TLR4 [integral component of plasma membrane]
Outputs: TLR4:Tollip:IRAK-1 [plasma membrane]
Where:
  Tollip:IRAK-1 = complex of IRAK-1, Tollip
  IRAK-1: any of IRAK1
  Tollip: any of TOLLIP
  TLR4:Tollip:IRAK-1 = complex of TLR4, IRAK-1, Tollip
References, PMID: 12217523, 12893815, 12620219
Next: step 5

Step 5: Binding
Inputs: TLR4:Tollip:IRAK-1 + TLR4:MyD88:IRAK-4
Outputs: TLR4:MyD88:IRAK-4:IRAK-1:Tollip
Location: plasma membrane
Where:
  TLR4:MyD88:IRAK-4:IRAK-1:Tollip = complex of TLR4, IRAK-1, Tollip, IRAK-4, MyD88 dimer
References, PMID: 12217523, 12893815, 12620219
Next: step 6

Step 6: Phosphorylation
Inputs: IRAK-1
Outputs: IRAK-1_p {phosphorylated}
Location: plasma membrane (extrinsic to internal side of plasma membrane)
Enzyme or catalyst: IRAK-4
Where:
  IRAK-1_p: any of IRAK1
References, PMID: 12217523, 12893815, 12620219
Next: step 7

Step 7: Binding
Inputs: TLR4:MyD88:IRAK-4:IRAK-1_p:Tollip [plasma membrane] + TRAF6 [cytosol]
Outputs: TLR4:MyD88:IRAK-4:IRAK-1_p:Tollip:TRAF6 [plasma membrane]
Where:
  TLR4:MyD88:IRAK-4:IRAK-1_p:Tollip = complex of IRAK-4, TLR4, IRAK-1_p {phosphorylated}, Tollip, MyD88 dimer
  TRAF6: any of TRAF6
  TLR4:MyD88:IRAK-4:IRAK-1_p:Tollip:TRAF6 = complex of Tollip, IRAK-1_p {phosphorylated}, MyD88 dimer, TRAF6, IRAK-4, TLR4
References, PMID: 12893815, 14665666, 12242293, 12620219
Next: step 8

Step 8: Dissociation
Inputs: TLR4:MyD88:IRAK-4:IRAK-1_p:Tollip:TRAF6 [plasma membrane]
Outputs: TLR4:MyD88:IRAK-4:Tollip [plasma membrane] + TRAF6:IRAK-1_p {form 1} [plasma membrane (extrinsic to internal side of plasma membrane)]
Where:
  TLR4:MyD88:IRAK-4:Tollip = complex of MyD88 dimer, IRAK-4, Tollip, TLR4
  TRAF6:IRAK-1_p {form 1} = complex of TRAF6, IRAK-1_p {phosphorylated}
References, PMID: 12893815, 14665666, 12242293, 12620219
Next: step 9

Step 9: Binding
Inputs: TAK1:TAB1:TAB2 complex [extrinsic component of cytoplasmic side of plasma membrane] + TRAF6:IRAK-1_p {form 1} [extrinsic component of cytoplasmic side of plasma membrane] + ECSIT [cytosol]
Outputs: TRAF6:IRAK-1:ECSIT complex [plasma membrane (extrinsic to internal side of plasma membrane)] + TRAF6:IRAK-1_p:TAK1:TAB1:TAB2 complex {form 1} [extrinsic component of cytoplasmic side of plasma membrane]
Where:
  TAK1:TAB1:TAB2 complex = complex of TAB2, TAK1, TAB1
  TAB2: any of TAB2
  TAK1: family of Homo sapiens MAP3K7; Caenorhabditis elegans mom-4
  TAB1: any of TAB1
  ECSIT: any of ECSIT
  TRAF6:IRAK-1:ECSIT complex = complex of TRAF6:IRAK-1_p {form 1}, ECSIT
  TRAF6:IRAK-1_p:TAK1:TAB1:TAB2 complex {form 1} = complex of IRAK-1_p {phosphorylated}, TAK1, TAB1, TAB2, TRAF6
References, PMID: 14665666, 12242293, 12620219, 10465784, 12893815
Next: step 10

Step 10: Binding
Inputs: MEKK1 [cytosol] + TRAF6:IRAK-1:ECSIT complex [plasma membrane (extrinsic to internal side of plasma membrane)]
Outputs: TRAF6:IRAK-1:ECSIT:MEKK1 complex [plasma membrane (extrinsic to internal side of plasma membrane)]
Where:
  MEKK1: any of MAP3K1
  TRAF6:IRAK-1:ECSIT:MEKK1 complex = complex of TRAF6:IRAK-1_p {form 1}, MEKK1, ECSIT
References, PMID: 10465784, 14665666
Next: step 11

Step 11: Cleavage
Inputs: MEKK1 [plasma membrane (extrinsic to internal side of plasma membrane)]
Outputs: MEKK1_act [cytosol]
Where:
  MEKK1_act: any of MAP3K1
References, PMID: 10465784

Members (sub-pathways included) (26): ATF2, CD14, ECSIT, IRAK1, IRAK4, LBP, LY96, MAP2K1, MAP2K2, MAP2K3, MAP2K4, MAP2K5, MAP2K6, MAP2K7, MAP3K1, MAP3K7, MAPK11, MAPK12, MAPK13, MAPK14, MYD88, TAB1, TAB2, TLR4, TOLLIP, TRAF6
Caenorhabditis elegans genes: mom-4